ZDB-PUB-080722-32
Organism: Danio rerio
Type: Gene Ontology causal activity model
Gene products: dock4a

Activities:
1. activity of dock4a [PMID 18641688]
   is causally upstream of or within canonical Wnt signaling pathway [PMID 18641688]